Eicosapentaenoic Acid (part 2 of 2)
Homo sapiens, Comparative Toxicogenomics Database, MeSH D015118

- 2-aminoethyl diphenylborinate inhibits the reaction [Eicosapentaenoic Acid promotes the reaction [Cisplatin results in decreased cellular metabolic process]], in Brain, Cell Line, Tumor (PMID 35395232)
- 4-amylcinnamoylanthranilic acid inhibits the reaction [Eicosapentaenoic Acid promotes the reaction [Cisplatin results in decreased cellular metabolic process]], in Brain, Cell Line, Tumor (PMID 35395232)
- [Cytarabine co-treated with [Fatty Acids, Omega-3 results in increased abundance of [Eicosapentaenoic Acid co-treated with Docosahexaenoic Acids]]] results in decreased cellular metabolic process, in B-Lymphocytes, Cell Line, Tumor (PMID 39613235)
- [Cytarabine co-treated with [[ferric ammonium citrate results in increased abundance of Iron] co-treated with [Fatty Acids, Omega-3 results in increased abundance of [Eicosapentaenoic Acid co-treated with Docosahexaenoic Acids]]]] results in decreased cellular metabolic process, in B-Lymphocytes, Cell Line, Tumor (PMID 39613235)
- Eicosapentaenoic Acid promotes the reaction [Cisplatin results in decreased cellular metabolic process], in Brain, Cell Line, Tumor (PMID 35395232)
- [Fatty Acids, Omega-3 results in increased abundance of [Eicosapentaenoic Acid co-treated with Docosahexaenoic Acids]] which results in decreased cellular metabolic process, in B-Lymphocytes, Cell Line, Tumor (PMID 39613235)
- [[ferric ammonium citrate results in increased abundance of Iron] co-treated with [Fatty Acids, Omega-3 results in increased abundance of [Eicosapentaenoic Acid co-treated with Docosahexaenoic Acids]]] results in decreased cellular metabolic process, in B-Lymphocytes, Cell Line, Tumor (PMID 39613235)
- [Fish Oils results in increased abundance of Eicosapentaenoic Acid] which results in decreased cellular metabolic process, in Lymphocytes, Cell Line, Tumor (PMID 28920465)
- 2-aminoethyl diphenylborinate inhibits the reaction [Eicosapentaenoic Acid promotes the reaction [Cisplatin affects cell volume homeostasis]], in Brain, Cell Line, Tumor (PMID 35395232)
- Eicosapentaenoic Acid promotes the reaction [Cisplatin affects cell volume homeostasis], in Brain, Cell Line, Tumor (PMID 35395232)
- [[[Fatty Acids, Omega-3 results in increased abundance of [Eicosapentaenoic Acid co-treated with Docosahexaenoic Acids]] co-treated with [ferric ammonium citrate results in increased abundance of Iron]] co-treated with Cytarabine] results in increased detection of oxidative stress, in B-Lymphocytes, Cell Line, Tumor (PMID 39613235)
- [[[[Fatty Acids, Omega-3 results in increased abundance of [Eicosapentaenoic Acid co-treated with Docosahexaenoic Acids]] co-treated with [ferric ammonium citrate results in increased abundance of Iron]] co-treated with Cytarabine] results in increased detection of oxidative stress] which results in increased abundance of Malondialdehyde, in B-Lymphocytes, Cell Line, Tumor (PMID 39613235)
- [[[[Fatty Acids, Omega-3 results in increased abundance of [Eicosapentaenoic Acid co-treated with Docosahexaenoic Acids]] co-treated with [ferric ammonium citrate results in increased abundance of Iron]] co-treated with Cytarabine] results in increased detection of oxidative stress] which results in increased abundance of Reactive Oxygen Species, in B-Lymphocytes, Cell Line, Tumor (PMID 39613235)
- [[Fatty Acids, Omega-3 results in increased abundance of [Eicosapentaenoic Acid co-treated with Docosahexaenoic Acids]] co-treated with [ferric ammonium citrate results in increased abundance of Iron]] results in increased detection of oxidative stress, in B-Lymphocytes, Cell Line, Tumor (PMID 39613235)
- [[[Fatty Acids, Omega-3 results in increased abundance of [Eicosapentaenoic Acid co-treated with Docosahexaenoic Acids]] co-treated with [ferric ammonium citrate results in increased abundance of Iron]] results in increased detection of oxidative stress] which results in increased abundance of Reactive Oxygen Species, in B-Lymphocytes, Cell Line, Tumor (PMID 39613235)
- [[Fatty Acids, Omega-3 results in increased abundance of [Eicosapentaenoic Acid co-treated with Docosahexaenoic Acids]] which co-treated with Cytarabine] results in increased detection of oxidative stress, in B-Lymphocytes, Cell Line, Tumor (PMID 39613235)
- [[[Fatty Acids, Omega-3 results in increased abundance of [Eicosapentaenoic Acid co-treated with Docosahexaenoic Acids]] which co-treated with Cytarabine] results in increased detection of oxidative stress] which results in increased abundance of Reactive Oxygen Species, in B-Lymphocytes, Cell Line, Tumor (PMID 39613235)
- Acetylcysteine inhibits the reaction [Eicosapentaenoic Acid results in increased DNA modification], in Lung, Epithelial Cells, Cell Line, Tumor (PMID 26381084)
- Eicosapentaenoic Acid results in increased DNA modification, in Lung, Epithelial Cells, Cell Line, Tumor (PMID 26381084)
- Eicosapentaenoic Acid affects glutathione metabolic process, in HT29 Cells (PMID 22830632)
- Eicosapentaenoic Acid affects glutathione metabolic process, in Brain, Cell Line, Tumor (PMID 35395232)
- [Eicosapentaenoic Acid affects glutathione metabolic process] which results in decreased abundance of Glutathione, in HT29 Cells (PMID 22830632)
- [Eicosapentaenoic Acid affects glutathione metabolic process] which results in decreased abundance of Glutathione, in Brain, Cell Line, Tumor (PMID 35395232)
- [Eicosapentaenoic Acid analog co-treated with Docosahexaenoic Acids analog] results in increased glutathione metabolic process, in Hep G2 Cells (PMID 25659769)
- [[Eicosapentaenoic Acid analog co-treated with Docosahexaenoic Acids analog] results in increased glutathione metabolic process] which results in increased abundance of Glutathione, in Hep G2 Cells (PMID 25659769)
- Eicosapentaenoic Acid promotes the reaction [[Cisplatin affects glutathione metabolic process] which results in decreased abundance of Glutathione], in Brain, Cell Line, Tumor (PMID 35395232)
- [shuanghuang shengbai affects icosanoid metabolic process] which affects the abundance of Eicosapentaenoic Acid, in Lung, Cell Line, Tumor, Serum (PMID 36933457)
- [Cytarabine co-treated with [Fatty Acids, Omega-3 results in increased abundance of [Eicosapentaenoic Acid co-treated with Docosahexaenoic Acids]]] results in increased lactate dehydrogenase activity, in B-Lymphocytes, Cell Line, Tumor, Extracellular Fluid (PMID 39613235)
- [Cytarabine co-treated with [[ferric ammonium citrate results in increased abundance of Iron] co-treated with [Fatty Acids, Omega-3 results in increased abundance of [Eicosapentaenoic Acid co-treated with Docosahexaenoic Acids]]]] results in increased lactate dehydrogenase activity, in B-Lymphocytes, Cell Line, Tumor, Extracellular Fluid (PMID 39613235)
- [Fatty Acids, Omega-3 results in increased abundance of [Eicosapentaenoic Acid co-treated with Docosahexaenoic Acids]] which results in increased lactate dehydrogenase activity, in B-Lymphocytes, Cell Line, Tumor, Extracellular Fluid (PMID 39613235)
- [[ferric ammonium citrate results in increased abundance of Iron] co-treated with [Fatty Acids, Omega-3 results in increased abundance of [Eicosapentaenoic Acid co-treated with Docosahexaenoic Acids]]] results in increased lactate dehydrogenase activity, in B-Lymphocytes, Cell Line, Tumor, Extracellular Fluid (PMID 39613235)
- Eicosapentaenoic Acid affects lipid catabolic process, in Brain, Cell Line, Tumor (PMID 35395232)
- [Eicosapentaenoic Acid affects lipid catabolic process] which results in increased abundance of Lipid Peroxides, in Brain, Cell Line, Tumor (PMID 35395232)
- Eicosapentaenoic Acid promotes the reaction [[Cisplatin affects lipid catabolic process] which results in increased abundance of Lipid Peroxides], in Brain, Cell Line, Tumor (PMID 35395232)
- [[[Fatty Acids, Omega-3 results in increased abundance of [Eicosapentaenoic Acid co-treated with Docosahexaenoic Acids]] co-treated with [ferric ammonium citrate results in increased abundance of Iron]] co-treated with Cytarabine] affects mitotic cell cycle process, in B-Lymphocytes, Cell Line, Tumor (PMID 39613235)
- [[[[Fatty Acids, Omega-3 results in increased abundance of [Eicosapentaenoic Acid co-treated with Docosahexaenoic Acids]] co-treated with [ferric ammonium citrate results in increased abundance of Iron]] co-treated with Cytarabine] affects mitotic cell cycle process] which results in increased mitotic G1 phase, in B-Lymphocytes, Cell Line, Tumor (PMID 39613235)
- [Fatty Acids, Omega-3 results in increased abundance of [Eicosapentaenoic Acid co-treated with Docosahexaenoic Acids]] which affects mitotic cell cycle process, in B-Lymphocytes, Cell Line, Tumor (PMID 39613235)
- [[Fatty Acids, Omega-3 results in increased abundance of [Eicosapentaenoic Acid co-treated with Docosahexaenoic Acids]] which affects mitotic cell cycle process] which results in increased mitotic G1 phase, in B-Lymphocytes, Cell Line, Tumor (PMID 39613235)
- [Fish Oils results in increased abundance of Eicosapentaenoic Acid] which results in increased necrotic cell death, in Lymphocytes, Cell Line, Tumor (PMID 28920465)
- [Eicosapentaenoic Acid results in decreased expression of MMP10 protein] which affects negative regulation of cell migration, in Stomach, Cell Line, Tumor (PMID 22285823)
- [Eicosapentaenoic Acid results in decreased expression of MMP10 protein] which affects negative regulation of protein phosphorylation, in Stomach, Cell Line, Tumor (PMID 22285823)
- 3-methyladenine inhibits the reaction [Eicosapentaenoic Acid results in increased peptidase activator activity involved in apoptotic process], in Lung, Epithelial Cells, Cell Line, Tumor (PMID 26381084)
- Acetylcysteine inhibits the reaction [Eicosapentaenoic Acid results in increased peptidase activator activity involved in apoptotic process], in Lung, Epithelial Cells, Cell Line, Tumor (PMID 26381084)
- Eicosapentaenoic Acid results in increased peptidase activator activity involved in apoptotic process, in Lung, Epithelial Cells, Cell Line, Tumor (PMID 26381084)
- 3-methyladenine inhibits the reaction [Eicosapentaenoic Acid results in increased positive regulation of autophagosome assembly], in Lung, Epithelial Cells, Cell Line, Tumor (PMID 26381084)
- Eicosapentaenoic Acid results in increased positive regulation of autophagosome assembly, in Lung, Epithelial Cells, Cell Line, Tumor (PMID 26381084)
- [Eicosapentaenoic Acid analog co-treated with Docosahexaenoic Acids analog] inhibits the reaction [2,2',4,4'-tetrabromodiphenyl ether results in increased positive regulation of cell death], in Hep G2 Cells (PMID 25659769)
- [Eicosapentaenoic Acid analog co-treated with Docosahexaenoic Acids analog] results in decreased positive regulation of cell death, in Hep G2 Cells (PMID 25659769)
- Eicosapentaenoic Acid results in increased positive regulation of cell death, in Colon, Cell Line, Tumor (PMID 22830632)
- Eicosapentaenoic Acid results in increased positive regulation of cell death, in Duodenum, Cell Line, Tumor (PMID 22830632)
- [Eicosapentaenoic Acid analog co-treated with Docosahexaenoic Acids analog] inhibits the reaction [2,2',4,4'-tetrabromodiphenyl ether results in decreased positive regulation of mitochondrial membrane potential], in Hep G2 Cells (PMID 25659769)
- [Eicosapentaenoic Acid analog co-treated with Docosahexaenoic Acids analog] inhibits the reaction [2,2',4,4'-tetrabromodiphenyl ether results in increased positive regulation of reactive oxygen species biosynthetic process], in Hep G2 Cells (PMID 25659769)
- Acetylcysteine inhibits the reaction [Eicosapentaenoic Acid results in increased protein oxidation], in Lung, Epithelial Cells, Cell Line, Tumor (PMID 26381084)
- Eicosapentaenoic Acid results in increased protein oxidation, in Lung, Epithelial Cells, Cell Line, Tumor (PMID 26381084)
- 2-aminoethyl diphenylborinate inhibits the reaction [Eicosapentaenoic Acid promotes the reaction [[Cisplatin affects reactive oxygen species metabolic process] which results in increased abundance of Reactive Oxygen Species]], in Brain, Cell Line, Tumor, Cytoplasm (PMID 35395232)
- 2-aminoethyl diphenylborinate inhibits the reaction [Eicosapentaenoic Acid promotes the reaction [[Cisplatin affects reactive oxygen species metabolic process] which results in increased abundance of Reactive Oxygen Species]], in Brain, Cell Line, Tumor, Mitochondria (PMID 35395232)
- 4-amylcinnamoylanthranilic acid inhibits the reaction [Eicosapentaenoic Acid promotes the reaction [[Cisplatin affects reactive oxygen species metabolic process] which results in increased abundance of Reactive Oxygen Species]], in Brain, Cell Line, Tumor, Cytoplasm (PMID 35395232)
- Eicosapentaenoic Acid promotes the reaction [[Cisplatin affects reactive oxygen species metabolic process] which results in increased abundance of Reactive Oxygen Species], in Brain, Cell Line, Tumor, Cytoplasm (PMID 35395232)
- Eicosapentaenoic Acid promotes the reaction [[Cisplatin affects reactive oxygen species metabolic process] which results in increased abundance of Reactive Oxygen Species], in Brain, Cell Line, Tumor, Mitochondria (PMID 35395232)
- [Eicosapentaenoic Acid results in decreased expression of MMP10 protein] which affects regulation of ERK1 and ERK2 cascade, in Stomach, Cell Line, Tumor (PMID 22285823)
- 2-aminoethyl diphenylborinate inhibits the reaction [Eicosapentaenoic Acid promotes the reaction [Cisplatin affects regulation of mitochondrial membrane potential]], in Brain, Cell Line, Tumor, Mitochondria (PMID 35395232)
- 4-amylcinnamoylanthranilic acid inhibits the reaction [Eicosapentaenoic Acid promotes the reaction [Cisplatin affects regulation of mitochondrial membrane potential]], in Brain, Cell Line, Tumor, Mitochondria (PMID 35395232)
- Eicosapentaenoic Acid promotes the reaction [Cisplatin affects regulation of mitochondrial membrane potential], in Brain, Cell Line, Tumor, Mitochondria (PMID 35395232)
- [Eicosapentaenoic Acid results in decreased expression of MMP10 protein] which affects regulation of protein kinase B signaling, in Stomach, Cell Line, Tumor (PMID 22285823)
- 1,2-bis(2-aminophenoxy)ethane N,N,N',N'-tetraacetic acid acetoxymethyl ester inhibits the reaction [Eicosapentaenoic Acid analog results in increased response to oxidative stress], in Neuroglia, Cell Line, Tumor (PMID 20525221)
- [Eicosapentaenoic Acid co-treated with astaxanthine] results in increased response to oxidative stress, in Hep G2 Cells (PMID 24157545)
- Eicosapentaenoic Acid promotes the reaction [Thalidomide analog results in increased response to oxidative stress], in Neuroglia, Cell Line, Tumor (PMID 20525221)
- Eicosapentaenoic Acid results in increased response to oxidative stress, in Neuroglia, Cell Line, Tumor (PMID 20525221)
- Eicosapentaenoic Acid results in increased response to oxidative stress, in Hep G2 Cells (PMID 24157545)
- [Diclofenac affects unsaturated fatty acid biosynthetic process] which results in increased abundance of Eicosapentaenoic Acid, in HEK293 Cells (PMID 32220568)
- thymoquinone inhibits the reaction [[Diclofenac affects unsaturated fatty acid biosynthetic process] which results in increased abundance of Eicosapentaenoic Acid], in HEK293 Cells (PMID 32220568)
- [Tunicamycin affects unsaturated fatty acid biosynthetic process] which results in decreased abundance of Eicosapentaenoic Acid, in Hepatocytes, Cell Line (PMID 29027487)
